# PhnF regulon

Organism: Yersinia pestis KIM
Source: RegPrecise 3
Regulator type: Transcription factor
Regulation mode: repressor
Size: 6 genes in 1 operons
Method: comparative genomics reconstruction; positions are relative to the first gene's start codon

Regulated operons:
- phnF-phnG-phnH-phnI-phnJ-phnK. Site: TTATCTAGACCA at 6 (score 4.9). Genes: phnF (y0730): Transcriptional regulator for phosphonate utilization, GntR family; phnG (y0729): Methylphosphonate degradation complex, carbon-phosphorus lyase subunit PhnG; phnH (y0728): Methylphosphonate degradation complex, carbon-phosphorus lyase subunit PhnH; phnI (y0727): Methylphosphonate degradation complex, carbon-phosphorus lyase subunit PhnI; phnJ (y0726): Methylphosphonate degradation complex, carbon-phosphorus lyase subunit PhnJ; phnK (y0725): Methylphosphonate degradation complex, carbon-phosphorus lyase subunit PhnK.

Biological process: Phosphonate utilization
Regulator family: GntR/Others
Regulator locus tag: y0730
Regulog: PhnF - Enterobacteriales
